Organism: Homo sapiens

Regulation collected from pathway and interaction resources:
PAK4 (Serine/threonine-protein kinase PAK 4) acts on [this gene product] [HPRD, PhosphoPoint, SPIKE; PMID 16169070]
Signalling regulators without a cited paper, each acts on [this gene product]: CDK2 [HPRD, PhosphoSite, iPTMnet, phosphoELM]
AR (Androgen receptor) regulates transcription of [this gene product] [HTRIdb; PMID 20610535]
NR1I2 (Nuclear receptor subfamily 1 group I member 2) induces transcription of [this gene product] [HTRI, HTRIdb, DoRothEA confidence D; PMID 19129222]
Phosphorylation at Ser598 by CDK2 [HPRD, PhosphoSite, phosphoELM]
Phosphorylation at Ser600 by CDK2 [PhosphoSite]
Binding partners, no direction known: KAT2B [HPRD, SPIKE; PMID 16415179, 17145710]; MBD2 [HINT, HPRD, HuRI, IntAct, SPIKE; PMID 12183469, 16415179, 21490301, 25753662, 33961781, 32296183, 32814053, 17145710]; MBD3 [HINT, HPRD, HuRI; PMID 12183469, 16738318, 25123934, 33961781]; MBD3L1 [HINT, HuRI, IntAct; PMID 33961781, 32296183]

Intercellular roles and location: intracellular

Target: GATAD2A
Identifier: Q86YP4
Protein name: Transcriptional repressor p66-alpha